MNXR96169: UDP-GlcNAc:betaGal beta-1,3-N-acetylglucosaminyltransferase 1

Reaction: UDP (MNXM1102128) + NLc5Cer (MNXM1103418) = UDP-N-acetyl-alpha-D-glucosamine (MNXM1104529) + Lactoneotetraosylceramide (MNXM6313)
Not balanced or not checked.
Compounds:
- UDP (MNXM1102128; chebi:58223), C9H11N2O12P2, charge -3, SMILES O=C1C=CN([C@@H]2O[C@H](COP(=O)([O-])OP(=O)([O-])[O-])[C@@H](O)[C@H]2O)C(=O)N1
- NLc5Cer (MNXM1103418; biggM:acglcgal14acglcgalgluside_hs), C51H89N2O28*, charge 0, SMILES [*]C(=O)N[C@@H](CO[C@@H]1O[C@H](CO)[C@@H](O[C@@H]2O[C@H](CO)[C@H](O)[C@H](O[C@@H]3O[C@H](CO)[C@@H](O[C@@H]4O[C@H](CO)[C@H](O)[C@H](O[C@H]5O[C@H](CO)[C@H](O)[C@H](O)[C@H]5O)[C@H]4O)[C@H](O)[C@H]3NC(C)=O)[C@H]2O)[C@H](O)[C@H]1O)[C@H](O)/C=C/CCCCCCCCCCCCC
- UDP-N-acetyl-alpha-D-glucosamine (MNXM1104529; chebi:57705), C17H25N3O17P2, charge -2, SMILES CC(=O)N[C@H]1[C@@H](OP(=O)([O-])OP(=O)([O-])OC[C@H]2O[C@@H](N3C=CC(=O)NC3=O)[C@H](O)[C@@H]2O)O[C@H](CO)[C@@H](O)[C@@H]1O
- Lactoneotetraosylceramide (MNXM6313; biggM:gal14acglcgalgluside_hs), C45H79N2O23*, charge 0, SMILES [*]C(=O)N[C@@H](CO[C@@H]1O[C@H](CO)[C@@H](O[C@@H]2O[C@H](CO)[C@H](O)[C@H](O[C@@H]3O[C@H](CO)[C@@H](O[C@@H]4O[C@H](CO)[C@H](O)[C@H](O)[C@H]4O)[C@H](O)[C@H]3NC(C)=O)[C@H]2O)[C@H](O)[C@H]1O)[C@H](O)/C=C/CCCCCCCCCCCCC

The same reaction in each source database:
- BiGG B3GNT11g (UDP-GlcNAc:betaGal beta-1,3-N-acetylglucosaminyltransferase 1): H+ + NLc5Cer + UDP C9H11N2O12P2 = Lactoneotetraosylceramide + UDP-N-acetyl-D-glucosamine
